Organism: Homo sapiens

Ligands in cell-cell communication lists:
- [this receptor] (Protocadherin gamma-A8): listed by CellChatDB v2, ConnectomeDB2025; PCDH signalling; cell-cell contact; inferred from the human pair; PMID 35253643, 32694982, 25171406
- PCDHA10 (Protocadherin alpha-10): listed by NicheNet v2
- PCDHA2 (Protocadherin alpha-2): listed by NicheNet v2

Receptor: PCDHGA8
Protein name: Protocadherin gamma-A8